Organism: not recorded

Reactions catalysed
L-Arabitol + NAD <=> L-Arabinose + NADH + Hydrogen Ion

Enzyme or complex: Aldose reductase (Si:dkey-180p18.9, si:dkey-180p18.9, UniProt Q1JPZ2)